Organism: Prochlorococcus marinus (strain MIT 9301)

Sub-pathway: chorismate from D-erythrose 4-phosphate and phosphoenolpyruvate
Step 2 of 7: 3-dehydroquinate synthase, gene aroB (P9301_07351), UniProt A3PC83, EC 4.2.3.4
  7-phospho-2-dehydro-3-deoxy-D-arabino-heptonate = 3-dehydroquinate + phosphate [RHEA:21968]
  Cofactors: Co(2+), Zn(2+), NAD(+)
  Location: Cytoplasm
  Function: Catalyzes the conversion of 3-deoxy-D-arabino-heptulosonate 7-phosphate (DAHP) to dehydroquinate (DHQ).
  Evidence for the pathway: by sequence model
Step 3 of 7: 3-dehydroquinate dehydratase, gene aroQ (P9301_04071), UniProt A3PBA5, EC 4.2.1.10
  3-dehydroquinate = 3-dehydroshikimate + H2O [RHEA:21096]
  Evidence for the pathway: by sequence model
Step 4 of 7: Shikimate dehydrogenase (NADP(+)), gene aroE (P9301_18961), UniProt A3PFJ4, EC 1.1.1.25
  shikimate + NADP(+) = 3-dehydroshikimate + NADPH + H(+) [RHEA:17737]
  Evidence for the pathway: by sequence model
Step 6 of 7: 3-phosphoshikimate 1-carboxyvinyltransferase, gene aroA (P9301_06391), UniProt A3PBY7, EC 2.5.1.19
  3-phosphoshikimate + phosphoenolpyruvate => 5-O-(1-carboxyvinyl)-3-phosphoshikimate + phosphate [RHEA:21256]
  Location: Cytoplasm
  Evidence for the pathway: by sequence model
Step 7 of 7: Chorismate synthase, gene aroC (P9301_02461), UniProt A3PAU4, EC 4.2.3.5
  5-O-(1-carboxyvinyl)-3-phosphoshikimate = chorismate + phosphate [RHEA:21020]
  Cofactors: FMNH2
  Evidence for the pathway: by sequence model

Pathway: chorismate biosynthesis (metabolic intermediate biosynthesis) in Prochlorococcus marinus (strain MIT 9301).
